a 1-O-(1Z-alkenyl)-sn-glycero-3-phosphocholine + (9Z)-octadecenoyl-CoA = 1-O-(1Z)-alkenyl-2-(9Z)-octadecenoyl-sn-glycero-3-phosphocholine + CoA
Rhea reaction RHEA:37627

Left side:
- a 1-O-(1Z-alkenyl)-sn-glycero-3-phosphocholine [1-(Z)-alk-1-enyl-sn-glycero-3-phosphocholine]: CHEBI:77287; formula C10H21NO6PR, charge 0; SMILES */C=C\OC[C@@H](O)COP(=O)([O-])OCC[N+](C)(C)C
- (9Z)-octadecenoyl-CoA [oleoyl-CoA(4−)]: CHEBI:57387; formula C39H64N7O17P3S, charge -4; SMILES CCCCCCCC/C=C\CCCCCCCC(=O)SCCNC(=O)CCNC(=O)[C@H](O)C(C)(C)COP(=O)([O-])OP(=O)([O-])OC[C@H]1O[C@@H](n2cnc3c(N)ncnc32)[C@H](O)[C@@H]1OP(=O)([O-])[O-]
Right side:
- 1-O-(1Z)-alkenyl-2-(9Z)-octadecenoyl-sn-glycero-3-phosphocholine [1-(Z)-alk-1-enyl-2-oleoyl-sn-glycero-3-phosphocholine]: CHEBI:77294; formula C28H53NO7PR, charge 0; SMILES */C=C\OC[C@H](COP(=O)([O-])OCC[N+](C)(C)C)OC(=O)CCCCCCC/C=C\CCCCCCCC
- CoA [coenzyme A(4−)]: CHEBI:57287; formula C21H32N7O16P3S, charge -4; SMILES CC(C)(COP(=O)([O-])OP(=O)([O-])OC[C@H]1O[C@@H](n2cnc3c(N)ncnc32)[C@H](O)[C@@H]1OP(=O)([O-])[O-])[C@@H](O)C(=O)NCCC(=O)NCCS
Reaction SMILES (left to right): */C=C\OC[C@@H](O)COP(=O)([O-])OCC[N+](C)(C)C.CCCCCCCC/C=C\CCCCCCCC(=O)SCCNC(=O)CCNC(=O)[C@H](O)C(C)(C)COP(=O)([O-])OP(=O)([O-])OC[C@H]1O[C@@H](N2C=NC3=C2N=CN=C3N)[C@H](O)[C@@H]1OP(=O)([O-])[O-]>>*/C=C\OC[C@H](COP(=O)([O-])OCC[N+](C)(C)C)OC(=O)CCCCCCC/C=C\CCCCCCCC.CC(C)(COP(=O)([O-])OP(=O)([O-])OC[C@H]1O[C@@H](N2C=NC3=C2N=CN=C3N)[C@H](O)[C@@H]1OP(=O)([O-])[O-])[C@@H](O)C(=O)NCCC(=O)NCCS
Status: approved, chemically balanced.
Gene Ontology function: GO:0047159 plasmalogen synthase activity
Specific form of: a 1-O-(1Z-alkenyl)-sn-glycero-3-phosphocholine + an acyl-CoA = a 1-O-(1Z-alkenyl)-2-acyl-sn-glycero-3-phosphocholine + CoA (RHEA:10344)

Enzymes curated in Swiss-Prot (4 proteins, 4 organisms):
- Mus musculus (Mouse): Mboat2, Membrane-bound glycerophospholipid O-acyltransferase 2 (Q8R3I2; physiological direction left-to-right; experimental; PMID:18287005)
- Gallus gallus (Chicken): mboat2, Membrane-bound glycerophospholipid O-acyltransferase 2 (Q5ZKL6; physiological direction left-to-right; by similarity)
- Homo sapiens (Human): MBOAT2, Membrane-bound glycerophospholipid O-acyltransferase 2 (Q6ZWT7; physiological direction left-to-right; by similarity)
- Rattus norvegicus (Rat): Mboat2, Membrane-bound glycerophospholipid O-acyltransferase 2 (Q3T1J2; physiological direction left-to-right; by similarity)

Literature: PMID:18287005
